XRCC4 mutation
KEGG variant 7518v1, Homo sapiens
Type: Loss of function
Gene: XRCC4  X-ray repair cross complementing 4

## Variations
  mutations; OmimVar: 194363

## Networks
  Double-strand break repair (nt06506)

## Diseases
  Short stature, microcephaly, and endocrine dysfunction (H02578)

## References
  Murray JE et al. Mutations in the NHEJ component XRCC4 cause primordial dwarfism. Am J Hum Genet 96:412-24 (2015) doi:10.1016/j.ajhg.2015.01.013
